MNXR153923: 3-dehydro-lithocholic acid transport via sodium cotransport

Reaction: 3-dehydro-Lithocholate (MNXM1091753) [side 1] + 2 Na(+) (MNXM27) [side 1] = 3-dehydro-Lithocholate (MNXM1091753) [side 2] + 2 Na(+) (MNXM27) [side 2]
Mass and charge balanced. Transport between compartments.

The same reaction in each source database:
- BiGG 3DHLCAt2 (3-dehydro-lithocholic acid transport via sodium cotransport): 2 Sodium [cytosol] + 3-dehydro-Lithocholate [cytosol] = 2 Sodium [extracellular] + 3-dehydro-Lithocholate [extracellular]
